SynGO synapse annotation of Chrnb2
Organism: Rattus norvegicus
Type: Gene Ontology causal activity model
Rationale: Spontaneous miniature fast postsynaptic currents (Fig.3, Table 1) and locally evoked EPSCs (Fig.5, Table 2) mediated by ACh (other transmitters and muscarinic ACh receptors were blocked) are mediated by alpha4beta2 and alpha7 nAChR subtypes. This is tested via sensivity for, respectively, DHβE and MLA.. Experimental description: Tissues are form rat species: "After decapitation of young Wistar strain rats (10-20 days old),"

Annotated activities:
1. transmitter-gated monoatomic ion channel activity involved in regulation of postsynaptic membrane potential, enabled by Chrnb2 [patch-clamp recording, pharmacological assay: PMID 15044058]
   occurs in: cholinergic synapse (part of striatum) [PMID 15044058]

Gene products: Chrnb2